human milk oligosaccharide degradation locus of Bifidobacterium longum (PUL0299)
============================================================

Experimentally studied polysaccharide utilization locus (dbCAN-PUL).
Substrate: human milk oligosaccharide
Direction: degradation
Organism: Bifidobacterium longum
Genome: NZ_PJDX01000003.1, 147509-164237
Loci: APC1477_RS01575-APC1477_RS01635 (APC1477_0283-APC1477_0295)
Evidence: gene trait matching exercise
PMID: 29310579
CAZyme families: GH29,GH95
Paper: Gene-trait matching across the Bifidobacterium longum pan-genome reveals considerable diversity in carbohydrate catabolism among human infant strains. 29310579, BMC Genomics. 2018 Jan 8;19(1):33. doi: 10.1186/s12864-017-4388-9.

BACKGROUND: Bifidobacterium longum is a common member of the human gut microbiota and is frequently present at high numbers in the gut microbiota of humans throughout life, thus indicative of a close symbiotic host-microbe relationship. Different mechanisms may be responsible for the high competitiveness of this taxon in its human host to allow stable establishment in the complex and dynamic intestinal microbiota environment. The objective of this study was to assess the genetic and metabolic diversity in a set of 20 B. longum strains, most of which had previously been isolated from infants, by performing whole genome sequencing and comparative analysis, and to analyse their carbohydrate utilization abilities using a gene-trait matching approach. RESULTS: We analysed their pan-genome and their phylogenetic relatedness. All strains clustered in the B. longum ssp. longum phylogenetic subgroup, except for one individual strain which was found to cluster in the B. longum ssp. suis phylogenetic group. The examined strains exhibit genomic diversity, while they also varied in their sugar utilization profiles. This allowed us to perform a gene-trait matching exercise enabling the identification of five gene clusters involved in the utilization of xylo-oligosaccharides, arabinan, arabinoxylan, galactan and fucosyllactose, the latter of which is an abundant human milk oligosaccharide (HMO). CONCLUSIONS: The results showed high diversity in terms of genes and predicted glycosyl-hydrolases, as well as the ability to metabolize a large range of sugars. Moreover, we corroborate the capability of B. longum ssp. longum to metabolise HMOs. Ultimately, their intraspecific genomic diversity and the ability to consume a wide assortment of carbohydrates, ranging from plant-derived carbohydrates to HMOs, may provide an explanation for the competitive advantage and persistence of B. longum in the human gut microbiome.

Genes in order:

APC1477_RS01575, 1-2844 (+): ATP-dependent DNA helicase RecG
APC1477_RS01580, 2979-4022 (-): transcription factor, LacI,DBD-SUPERFAMILY + 0036955
APC1477_RS01585, 4379-5290 (+): transporter, TC 3.A.1.1.48
APC1477_RS01590, 5290-6267 (+): transporter, TC 3.A.1.1.48
APC1477_RS01595, 6365-7777 (+): signal transduction protein, SBP_bac_1
APC1477_RS01600, 7869-9146 (+): fuconate dehydratase
APC1477_RS01605, 9162-9953 (+): SDR family oxidoreductase
APC1477_RS01610, 9964-10785 (+): amidohydrolase family protein
APC1477_RS01615, 10782-11678 (+): dihydrodipicolinate synthase family protein
APC1477_RS01620 (fucU), 11714-12151 (+): L-fucose mutarotase
APC1477_RS01625, 12171-13607 (+): CAZyme, GH29
APC1477_RS01630, 13622-15973 (+): CAZyme, GH95
APC1477_RS01635 (rsmD), 16109-16729 (+): 16S rRNA (guanine(966)-N(2))-methyltransferase RsmD